Pathway figure: Pathways to cell death
Paper: The Bcl-2 apoptotic switch in cancer development and therapy. JM Adams, et al. Oncogene. ;26(9):1324-1337. PMC2930981, F1

Caption: Pathways to cell death. The stress pathway is initiated by BH3-only proteins (‘BH3’), which inactivate the Bcl-2-like proteins, keeping them from restraining Bax and Bak. Bax or Bak can permeabilize the mitochondrial outer membrane, releasing cyto-chrome c, which provokes Apaf-1 (apoptotic protease-activating factor 1) to activate caspase-9. The ‘death receptor’ pathway is activated when ligands of the TNF family engage with and aggregate their cognate receptors on the cell surface and activate caspase-8 via adaptor proteins that include FADD. The two pathways are largely independent, but in certain cells the death receptor pathway engages the stress pathway via a cleaved form of the BH3-only protein Bid (tBid), which can engage Bcl-2 homologs and perhaps Bax (see text).
